Possible Homo sapiens genes, matched automatically to the figure's text: NFASC, MAP3K3, ADCY6, EXOC5, KLF12, CREB1, JAK2, CASP2, BCL2, YAP1, ZEB2, SOS1, PRKACB, RASD1, CCND2, CTBP2, CDK6, ANXA2, IGF1, MTPN, BDNF, LASP1, RASA1, LAMC1, NCAM1, CAP1, MTSS1, CLIC4, CLOCK, ESR1, PICALM, ADIPOR2, CCND1, TAGLN2, XPO6, CDK9, ADPGK, FNDC3A, MAP3K12, CCNG1, TWF1, PPM1E, BCL6, PIK3CA, CP

Caption: Pathway analyses of the 6 selected miRNAs (miR-122, -127, -182, -183, -206 and -375) were performed using IPA. c) Interactions of the select miRNAs with their putative targets is shown; d) Canonical function overlays (ovals) indicate associated proteins important in breast cancer signaling pathway.
Paper: MicroRNA ‘signature’ during estrogen-mediated mammary carcinogenesis and its reversal by ellagic acid intervention. Radha Munagala, et al. Cancer Lett. ;339(2):175-184. PMC3775863, Figure 3
Pathway figure: MicroRNA ‘signature’ during estrogen-mediated mammary carcinogenesis and its reversal by ellagic acid intervention
